Chromones
organism not stated, Comparative Toxicogenomics Database, MeSH D002867

Interactions in context:
- Chromones inhibits the reaction [TNF protein results in increased secretion of IL6 protein] (PMID 20188080)
- TNF protein promotes the reaction [Chromones results in increased abundance of Nitric Oxide] (PMID 20188080)
